Relations of Homo sapiens SLC6A8 in Comparative Toxicogenomics Database, through Pathway Commons
This database curates links between chemicals and genes. Its gene-to-gene pairs are inferred by rule, often only because both genes are linked to the same chemical, so the cited papers may not show a direct effect.

SLC6A8 has its expression controlled by NOG [PMID 27188386].
SLC6A8 is affected by (-)-epigallocatechin 3-gallate [PMID 22079256]; 2-methylcholine [PMID 21179406]; 5-aza-2'-deoxycytidine [PMID 17908484]; Arsenic [PMID 32525701]; Arsenic Trioxide [PMID 20458559]; CGP 52608 [PMID 28238834]; Selenium [PMID 19244175]; Vitamin E [PMID 19244175]; aldehyde [PMID 25014914]; all-trans-retinoic acid [PMID 16604517, 20488242, 21934132, 33167477]; ammonia [PMID 20227315]; ampicillin [PMID 21632981]; atenolol [PMID 19915711]; benzo[a]pyrene [PMID 27901495]; benzo[a]pyrene diol epoxide I [PMID 19150397]; bisphenol A [PMID 21786754, 30903817]; butanal [PMID 26079696]; cadmium atom [PMID 35301059]; caffeine [PMID 35688186]; carbamazepine [PMID 25979313]; cisplatin [PMID 21858171]; copper(II) sulfate [PMID 19549813]; cyclosporin A [PMID 20106945, 21632981, 25562108, 27989131]; dicrotophos [PMID 28302478]; dioxygen [PMID 20042640].
SLC6A8 is affected by dorsomorphin [PMID 27188386]; doxorubicin [PMID 29803840]; entinostat [PMID 26272509, 27188386]; hydrogen peroxide [PMID 20044591]; mercury dibromide [PMID 26272509, 27188386]; methylmercury chloride [PMID 28001369]; p-chloromercuribenzoic acid [PMID 26272509, 27188386]; panobinostat [PMID 26272509, 27188386]; paracetamol [PMID 22230336, 29067470]; pentanal [PMID 26079696]; perfluorononanoic acid [PMID 32588087]; phenylmercury acetate [PMID 26272509, 27188386]; piroxicam [PMID 21858171]; potassium chromate [PMID 22079256]; propanal [PMID 26079696]; quercetin [PMID 21632981]; resorcinol [PMID 22623647]; sunitinib [PMID 31533062]; trichostatin A [PMID 24935251, 26272509, 27188386]; urethane [PMID 28818685]; valproic acid [PMID 20546886, 23179753, 24383497, 24935251, 26272509, 27188386 and 2 more]; vorinostat [PMID 26272509, 27188386]; zidovudine [PMID 24292225]; zoledronic acid [PMID 24714768].
SLC6A8 is in a complex with RORA.